2,6-dichlorobenzoquinone
Homo sapiens, Comparative Toxicogenomics Database, MeSH C071926

Effects on cell and tissue processes:
- 2,6-dichlorobenzoquinone results in decreased cell population proliferation, in Caco-2 Cells (PMID 26327680)
- 2,6-dichlorobenzoquinone results in decreased cell population proliferation, in Urinary Bladder, Cell Line, Tumor (PMID 26327680)
- 2,6-dichlorobenzoquinone results in increased positive regulation of cell death, in Urinary Bladder, Tumor Cells, Cultured, Cell Line (PMID 24812012)
- Buthionine Sulfoximine promotes the reaction [2,6-dichlorobenzoquinone results in increased positive regulation of cell death], in Urinary Bladder, Tumor Cells, Cultured, Cell Line (PMID 24812012)
- Glutathione deficiency promotes the reaction [2,6-dichlorobenzoquinone results in increased positive regulation of cell death], in Urinary Bladder, Tumor Cells, Cultured, Cell Line (PMID 24812012)
- Glutathione inhibits the reaction [2,6-dichlorobenzoquinone results in increased positive regulation of cell death], in Urinary Bladder, Tumor Cells, Cultured, Cell Line (PMID 24812012)
